ENC1: pathway-derived functional interactions
Reactome functional interaction network. Organism: Homo sapiens.

- ENC1 is acted on by [expression control] FOS.